Type: complex
Organism: Homo sapiens

Curated causal relations that act on it:
ANK1 (Ankyrin-1) is a component of [this complex].
  Evidence (PMID 22465511; Homo sapiens, erythrocyte): The ankyrin associated complex brings together proteins of both the band 3 tetrameric complex (band 3, glycophorin A (GPA), protein 4.2, carbonic anhydrase II) and the Rh complex (RhAG, RhCE, RhD, CD47, ICAM-4, glycophorin B (GPB))

CD47 (Leukocyte surface antigen CD47) is a component of [this complex].
  Evidence (PMID 22465511; Homo sapiens, erythrocyte): The ankyrin associated complex brings together proteins of both the band 3 tetrameric complex (band 3, glycophorin A (GPA), protein 4.2, carbonic anhydrase II) and the Rh complex (RhAG, RhCE, RhD, CD47, ICAM-4, glycophorin B (GPB))

EPB42 (Protein 4.2) is a component of [this complex].
  Evidence (PMID 22465511; Homo sapiens, erythrocyte): The ankyrin associated complex brings together proteins of both the band 3 tetrameric complex (band 3, glycophorin A (GPA), protein 4.2, carbonic anhydrase II) and the Rh complex (RhAG, RhCE, RhD, CD47, ICAM-4, glycophorin B (GPB))

GYPA (Glycophorin-A) is a component of [this complex].
  Evidence (PMID 22465511; Homo sapiens, erythrocyte): The ankyrin associated complex brings together proteins of both the band 3 tetrameric complex (band 3, glycophorin A (GPA), protein 4.2, carbonic anhydrase II) and the Rh complex (RhAG, RhCE, RhD, CD47, ICAM-4, glycophorin B (GPB))

GYPB (Glycophorin-B) is a component of [this complex].
  Evidence (PMID 22465511; Homo sapiens, erythrocyte): The ankyrin associated complex brings together proteins of both the band 3 tetrameric complex (band 3, glycophorin A (GPA), protein 4.2, carbonic anhydrase II) and the Rh complex (RhAG, RhCE, RhD, CD47, ICAM-4, glycophorin B (GPB))

ICAM4 (Intercellular adhesion molecule 4) is a component of [this complex].
  Evidence (PMID 22465511; Homo sapiens, erythrocyte): The ankyrin associated complex brings together proteins of both the band 3 tetrameric complex (band 3, glycophorin A (GPA), protein 4.2, carbonic anhydrase II) and the Rh complex (RhAG, RhCE, RhD, CD47, ICAM-4, glycophorin B (GPB))

RHAG (Ammonium transporter Rh type A) is a component of [this complex].
  Evidence (PMID 22465511; Homo sapiens, erythrocyte): The ankyrin associated complex brings together proteins of both the band 3 tetrameric complex (band 3, glycophorin A (GPA), protein 4.2, carbonic anhydrase II) and the Rh complex (RhAG, RhCE, RhD, CD47, ICAM-4, glycophorin B (GPB))

RHCE (Blood group Rh(CE) polypeptide) is a component of [this complex].
  Evidence (PMID 22465511; Homo sapiens, erythrocyte): The ankyrin associated complex brings together proteins of both the band 3 tetrameric complex (band 3, glycophorin A (GPA), protein 4.2, carbonic anhydrase II) and the Rh complex (RhAG, RhCE, RhD, CD47, ICAM-4, glycophorin B (GPB))

SLC2A1 (Solute carrier family 2, facilitated glucose transporter member 1) is a component of [this complex].
  Evidence (PMID 22465511; Homo sapiens, erythrocyte): The ankyrin associated complex brings together proteins of both the band 3 tetrameric complex (band 3, glycophorin A (GPA), protein 4.2, carbonic anhydrase II) and the Rh complex (RhAG, RhCE, RhD, CD47, ICAM-4, glycophorin B (GPB))

SLC4A1 (Band 3 anion transport protein) is a component of [this complex].
  Evidence (PMID 22465511; Homo sapiens, erythrocyte): The ankyrin associated complex brings together proteins of both the band 3 tetrameric complex (band 3, glycophorin A (GPA), protein 4.2, carbonic anhydrase II) and the Rh complex (RhAG, RhCE, RhD, CD47, ICAM-4, glycophorin B (GPB))

Regulated entity: Ankyrin complex
Identifier: SIGNOR-C383
Members: GYPA, SLC4A1, GYPB, SLC2A1, ANK1, EPB42, RHCE, RHAG, CD47, ICAM4